Uqcrc1 (MGI:MGI:107876)
GO-CAM causal activity model. Organism: Mus musculus.

Annotated activities:
- Uqcrc1 acts causally upstream of or within mitochondrial electron transport, ubiquinol to cytochrome c [direct assay: PMID 16782889]
- Uqcrc1 has protein binding; input Zdhhc8 [physical interaction: PMID 18775783]
Other statements:
- Uqcrc1 (located in mitochondrial inner membrane) [high throughput direct assay: PMID 12865426]
- Uqcrc1 (located in mitochondrion (part of brain)) [high throughput direct assay: PMID 14651853]
- Uqcrc1 (located in mitochondrion (part of heart)) [high throughput direct assay: PMID 14651853]
- Uqcrc1 (located in mitochondrion (part of liver)) [high throughput direct assay: PMID 14651853]
- Uqcrc1 (located in mitochondrion (part of metanephros)) [high throughput direct assay: PMID 14651853]
- Uqcrc1 (located in mitochondrion) [direct assay: PMID 16120479]